Curated chemical-gene interactions, Comparative Toxicogenomics Database (part 1 of 3)
Organism: Rattus norvegicus

The compound results in increased expression of mRNA:
- Ahnak, Angptl4, Ankrd37, Anxa4, Aspn, Atf3, Bgn, Ca14, Ca9, Cd83, Cdyl, Cebpb, Chi3l1, Col1a1, Col1a2, Col6a1, Col6a3, Cplx3, Crabp2, Crlf1, Dkk3, Dpt, Eef2k, Efemp1, Ehd2, F13a1, Fgl2, Fli1, Fos, G0s2, Gadd45b, Galr2, Gda, Gem, Gng11, Hspb8, Ier3, Ifitm3, Junb, Lox, Loxl2, Med13, Mgll, Ndrg1, Nipal2, Otx2, P4ha3, Plp2, Rab3b, Rarg, RT1-CE5, S100a6, Slc16a3, Spon2, Srd5a2, Srpx2, Sv2b, Syt4, Tecpr1, Tf, Thrsp, Tmem106a, Tmod1, Trib3, Trim47, Tspo, Txnip, Ugt1a5, Zfp36 (PMID 21683754)
- Aadacl2fm2, Acoxl, Brd9, Cdip1, Cep19, Cibar1, Crem, Cyp4f17, Dennd10, Dhx40, Edn1, Elk4, Epm2aip1, Exd2, Gatc, Gpc6, Hao2, Hectd2, Hmces, Hmgcs2, Ier3ip1, Inhbb, Itln1, Kank2, Klhl9, Map3k7, Meox1, Mpv17l, Mrps33, Odam, Olr1049, Or10u3, Or4a66c, Or7g35, Piga, Ppm1b, Ppp4r3a, Rad18, Rasd1, Rbbp6, Rgs3, Rimklb, Rnf212, Robo2, Rpusd2, Rtraf, Sall2, Slc26a5, Slc30a9, Slc3a1, Sptssa, Taf1a, Tpst1, Vom2r22, Wdr91, Zfp300 (PMID 31129395)
- Gria3, Gria4, Grin2b (PMID 19591855)
- Lhcgr (PMID 35430282)
- Lpin1 (PMID 29908848)

The compound results in decreased expression of mRNA:
- Alox5ap, Apol2, Bdkrb1, Bicc1, C1galt1, Camk2b, Cdh9, Cfap210, Cpne4, Cyp2t1, Gal3st3, Gpr45, Gpt2, Hrh3, Hsd17b3, Il5ra, Impg2, Lamp3, Med29, Mesp1, Nat8f5, Oacyl, Or10d1g, Or13c3c, Or14j3d, Or1o2c, Or4f14f, Or4f60, Or56a3b, Or6c35f, Or6d13b, Or7e171, Or9i2, Osgin2, Pate4b, Pigo, Pnkd, Ppbp, Rita1, Sall3, Scn8a, Slc6a15, Smim13, St8sia6, Sytl4, Tmem171, Tnfrsf9, Trank1, Trpv1, Ttl, Tubgcp3, Vom2r79, Zfp24 (PMID 31129395)
- Ccdc125, Ccl7, Celf2, Crabp1, Dysf, Gbx2, Knstrn, Or6f2 (PMID 21683754)
- Cyp17a1, Fshb, Hsd3b1, Lhb, Nr5a1, Scarb1, Star (PMID 35430282)
- Gria1, Gria2, Grin1, Grin2a (PMID 19591855)
- Mafa, Pdx1 (PMID 35563431)
- Cyp19a1 (PMID 29908848)
- Gnrh1 (PMID 28161095)

The compound results in increased expression of protein:
- Agtr1a, Akt1, Fas, Lep, Mapk1, Mapk3, Nfkb1, Tnf (PMID 30172001)
- Bax, Casp3, Casp8, Gfap, Il6, Ptgs2, Rela (PMID 23743147)
- Cyp19a1, Fshr, Gata4, Rxra, Rxrb, Rxrg (PMID 31129395)
- Casp12, Cat, Gsr (PMID 26079211)
- Cd68, Pparg (PMID 25819109)
- Esr1, Pgr (PMID 38936095)
- Hmox1, Mmp2 (PMID 28707438)
- Acta2 (PMID 27521499)
- Cybb (PMID 26873547)
- Cyp11a1 (PMID 29908848)
- Lhcgr (PMID 35430282)
- Nfe2l2 (PMID 24055800)
- Nos2 (PMID 34902535)
- Slc16a3 (PMID 28993852)

The compound results in decreased expression of protein:
- ABCB1, Aif1, Becn1, Cldn5, Nefh, Tjp1 (PMID 26079211)
- Cyp17a1, Hsd17b3, Hsd3b1, Nr5a1, Scarb1 (PMID 35430282)
- Adipoq, Il13, Il4, Nfkbia (PMID 30172001)
- Casp8, Gja1, Star (PMID 28707438)
- Fshb, Lhb, Mki67 (PMID 32783468)
- Bcl2, Gfap (PMID 23743147)
- Esr1 (PMID 27521499)
- Gria2 (PMID 19591855)
- Nos3 (PMID 26873547)
- Tesmin (PMID 24055800)

The compound results in increased activity of protein:
- Casp3 (PMID 21477642)
- Casp7 (PMID 21683754)
- Hat1 (PMID 15603928)
- Mpo (PMID 28161095)
- Naglu (PMID 29908848)

The compound results in decreased secretion of protein:
- Adipoq, Lhb (PMID 28161095)
- Shbg (PMID 31129395)

The compound affects the expression of protein:
- Esr1 (PMID 25819109)
- Esr2 (PMID 28161095)
- Tspo (PMID 28707438)

The compound results in increased secretion of protein:
- Ins1, Lep (PMID 28161095)
- Lhb (PMID 31129395)

The compound results in increased expression of protein modified form:
- Casp3 (PMID 17341481)
- H2ax (PMID 26079211)

The compound results in decreased activity of protein:
- Cyp19a1 (PMID 18310892)
- Nos1 (PMID 15464999)

The compound results in increased phosphorylation of protein:
- Mapk1, Mapk3 (PMID 23743147)

The compound results in increased cleavage of protein:
- Mapt (PMID 23743147)
- Sptan1 (PMID 28707438)

The compound results in decreased expression of protein modified form:
- Agt (PMID 30172001)

The compound results in decreased expression of:
- Mtor (PMID 26961604)

The compound results in decreased phosphorylation of protein:
- Mtor (PMID 20371977)

Interactions in context:
- [bisphenol A co-treated with the compound] results in increased expression of AASDHPPT mRNA (PMID 31129395)
- [bisphenol A co-treated with the compound] results in increased expression of ACAP2 mRNA (PMID 31129395)
- [bisphenol A co-treated with the compound] results in increased expression of ACAT1 mRNA (PMID 31129395)
- [bisphenol A co-treated with the compound] results in decreased expression of ACAT2L1 mRNA (PMID 31129395)
- [bisphenol A co-treated with the compound] results in increased expression of ADAM9 mRNA (PMID 31129395)
- [bisphenol A co-treated with the compound] results in decreased expression of ADAMTS2 mRNA (PMID 31129395)
- [bisphenol A co-treated with the compound] results in decreased expression of ADARB1 mRNA (PMID 31129395)
- [bisphenol A co-treated with the compound] results in increased expression of ADCY2 mRNA (PMID 31129395)
- [bisphenol A co-treated with the compound] results in increased expression of ADCY2 protein (PMID 31129395)
- [bisphenol A co-treated with the compound] results in decreased expression of ADCYAP1R1 mRNA (PMID 31129395)
- Phycocyanin inhibits the reaction [the compound results in decreased expression of AIF1 protein] (PMID 26079211)
- [bisphenol A co-treated with the compound] results in increased expression of AKT3 mRNA (PMID 31129395)
- [bisphenol A co-treated with the compound] results in decreased expression of ALDH1A1 mRNA (PMID 31129395)
- [bisphenol A co-treated with the compound] results in decreased expression of ALDH1A1 protein (PMID 31129395)
- [bisphenol A co-treated with the compound] results in decreased expression of ALDH8A1 mRNA (PMID 31129395)
- [bisphenol A co-treated with the compound] results in increased expression of ALG8 mRNA (PMID 31129395)
- [bisphenol A co-treated with the compound] results in decreased expression of ALOX5AP mRNA (PMID 31129395)
- [bisphenol A co-treated with the compound] results in increased expression of ANGPT2 mRNA (PMID 31129395)
- [bisphenol A co-treated with the compound] results in increased expression of ANKRD27 mRNA (PMID 31129395)
- [bisphenol A co-treated with the compound] results in increased expression of AP3S2 mRNA (PMID 31129395)
- [bisphenol A co-treated with the compound] results in increased expression of APOC1 mRNA (PMID 31129395)
- [bisphenol A co-treated with the compound] results in increased expression of APOE mRNA (PMID 31129395)
- [bisphenol A co-treated with the compound] results in decreased expression of APOL2 mRNA (PMID 31129395)
- [bisphenol A co-treated with the compound] results in increased expression of ARHGAP36 mRNA (PMID 31129395)
- [bisphenol A co-treated with the compound] results in increased expression of ART3 mRNA (PMID 31129395)
- [bisphenol A co-treated with the compound] results in decreased expression of ASB10 mRNA (PMID 31129395)
- [bisphenol A co-treated with the compound] results in decreased expression of ASGR1 mRNA (PMID 31129395)
- [bisphenol A co-treated with the compound] results in decreased expression of ASTL mRNA (PMID 31129395)
- [bisphenol A co-treated with the compound] results in increased expression of ATAD5 mRNA (PMID 31129395)
- [bisphenol A co-treated with the compound] results in increased expression of B3GALNT1 mRNA (PMID 31129395)
- [bisphenol A co-treated with the compound] results in increased expression of BAIAP2L1 mRNA (PMID 31129395)
- Phycocyanin inhibits the reaction [the compound results in increased expression of BAX protein] (PMID 26079211)
- [bisphenol A co-treated with the compound] results in increased expression of BAZ2A mRNA (PMID 31129395)
- [bisphenol A co-treated with the compound] results in increased expression of BBIP1 mRNA (PMID 31129395)
- [bisphenol A co-treated with the compound] results in increased expression of BBS2 mRNA (PMID 31129395)
- [bisphenol A co-treated with the compound] results in decreased expression of BCAT1 mRNA (PMID 31129395)
- Acetylcysteine inhibits the reaction [the compound results in decreased expression of BCL2 protein] (PMID 26079211)
- [bisphenol A co-treated with the compound] results in increased expression of BMPR1B mRNA (PMID 31129395)
- [bisphenol A co-treated with the compound] results in increased expression of BOD1L1 mRNA (PMID 31129395)
- [bisphenol A co-treated with the compound] results in increased expression of BSN mRNA (PMID 31129395)
- [bisphenol A co-treated with the compound] results in increased expression of C10H17ORF58 mRNA (PMID 31129395)
- [bisphenol A co-treated with the compound] results in decreased expression of C1RL mRNA (PMID 31129395)
- [bisphenol A co-treated with the compound] results in decreased expression of C5 mRNA (PMID 31129395)
- [bisphenol A co-treated with the compound] results in decreased expression of CACNA1H mRNA (PMID 31129395)
- [bisphenol A co-treated with the compound] results in increased expression of CADPS2 mRNA (PMID 31129395)
- CALM1 protein inhibits the reaction [the compound results in decreased activity of NOS1 protein] (PMID 15464999)
- the compound inhibits the reaction [CALM1 protein binds to NOS1 protein] (PMID 15464999)
- [bisphenol A co-treated with the compound] results in decreased expression of CALR3 mRNA (PMID 31129395)
- [bisphenol A co-treated with the compound] results in increased expression of CAMK2B mRNA (PMID 31129395)
- [bisphenol A co-treated with the compound] results in increased expression of CAMTA1 mRNA (PMID 31129395)
- [bisphenol A co-treated with the compound] results in decreased expression of CAPN12 mRNA (PMID 31129395)
- Acetylcysteine inhibits the reaction [the compound results in increased expression of CASP3 protein modified form] (PMID 26079211)
- Phycocyanin inhibits the reaction [the compound results in increased activity of CASP3 protein] (PMID 21477642)
- Phycocyanin inhibits the reaction [the compound results in increased expression of CASP3 protein modified form] (PMID 26079211)
- SB 203580 inhibits the reaction [the compound results in increased expression of CASP3 protein] (PMID 23743147)
- the compound results in increased expression of and results in increased cleavage of CASP3 protein (PMID 28707438)
- [bisphenol A co-treated with the compound] results in increased expression of CASP9 mRNA (PMID 31129395)
- Acetylcysteine inhibits the reaction [the compound results in increased expression of CAT protein] (PMID 26079211)
- [bisphenol A co-treated with the compound] results in increased expression of CAT mRNA (PMID 31129395)
- [bisphenol A co-treated with the compound] results in decreased expression of CBLN1 mRNA (PMID 31129395)
- [bisphenol A co-treated with the compound] results in decreased expression of CCDC159 mRNA (PMID 31129395)
- [bisphenol A co-treated with the compound] results in decreased expression of CCR1 mRNA (PMID 31129395)
- [bisphenol A co-treated with the compound] results in increased expression of CCT7 mRNA (PMID 31129395)
- [bisphenol A co-treated with the compound] results in decreased expression of CD22 mRNA (PMID 31129395)
- [bisphenol A co-treated with the compound] results in decreased expression of CDC14A mRNA (PMID 31129395)
- [bisphenol A co-treated with the compound] results in increased expression of CDCA3 mRNA (PMID 31129395)
- [bisphenol A co-treated with the compound] results in increased expression of CDK13 mRNA (PMID 31129395)
- [bisphenol A co-treated with the compound] results in increased expression of CDKN1B mRNA (PMID 31129395)
- [bisphenol A co-treated with the compound] results in increased expression of CEP76 mRNA (PMID 31129395)
- [bisphenol A co-treated with the compound] results in increased expression of CFAP53 mRNA (PMID 31129395)
- [bisphenol A co-treated with the compound] results in increased expression of CHD9 mRNA (PMID 31129395)
- [bisphenol A co-treated with the compound] results in increased expression of CIBAR1 mRNA (PMID 31129395)
- [bisphenol A co-treated with the compound] results in increased expression of CLDN16 mRNA (PMID 31129395)
- Phycocyanin inhibits the reaction [the compound results in decreased expression of CLDN5 protein] (PMID 26079211)
- [bisphenol A co-treated with the compound] results in increased expression of CMAS mRNA (PMID 31129395)
- [bisphenol A co-treated with the compound] results in decreased expression of COL9A3 mRNA (PMID 31129395)
- [bisphenol A co-treated with the compound] results in increased expression of COMMD9 mRNA (PMID 31129395)
- [bisphenol A co-treated with the compound] results in increased expression of COX7A2L mRNA (PMID 31129395)
- [bisphenol A co-treated with the compound] results in increased expression of CRELD1 mRNA (PMID 31129395)
- [bisphenol A co-treated with the compound] results in increased expression of CRTAC1 mRNA (PMID 31129395)
- [bisphenol A co-treated with the compound] results in increased expression of CSTF1 mRNA (PMID 31129395)
- [bisphenol A co-treated with the compound] results in increased expression of CYB5A mRNA (PMID 31129395)
- [bisphenol A co-treated with the compound] results in increased expression of CYP19A1 protein (PMID 31129395)
- [bisphenol A co-treated with the compound] results in decreased expression of CYSLTR2 mRNA (PMID 31129395)
- [bisphenol A co-treated with the compound] results in decreased expression of DBIL5 mRNA (PMID 31129395)
- [bisphenol A co-treated with the compound] results in decreased expression of DHX35 mRNA (PMID 31129395)
- [bisphenol A co-treated with the compound] results in increased expression of DHX40 mRNA (PMID 31129395)
- [bisphenol A co-treated with the compound] results in decreased expression of DMAP1 mRNA (PMID 31129395)
- [bisphenol A co-treated with the compound] results in decreased expression of DNAI4 mRNA (PMID 31129395)
- [bisphenol A co-treated with the compound] results in decreased expression of DPEP2 mRNA (PMID 31129395)
- [bisphenol A co-treated with the compound] results in decreased expression of DSPP mRNA (PMID 31129395)
- [bisphenol A co-treated with the compound] results in increased expression of DUSP10 mRNA (PMID 31129395)
- [bisphenol A co-treated with the compound] results in decreased expression of DUSP13B mRNA (PMID 31129395)
- [bisphenol A co-treated with the compound] results in decreased expression of DYRK1B mRNA (PMID 31129395)
- [bisphenol A co-treated with the compound] results in increased expression of ECHDC1 mRNA (PMID 31129395)
- [bisphenol A co-treated with the compound] results in decreased expression of EGR4 mRNA (PMID 31129395)
- [bisphenol A co-treated with the compound] results in increased expression of EPB41L1 mRNA (PMID 31129395)
- [bisphenol A co-treated with the compound] results in increased expression of EPM2AIP1 mRNA (PMID 31129395)
- [bisphenol A co-treated with the compound] results in decreased expression of ERG mRNA (PMID 31129395)
- [bisphenol A co-treated with the compound] results in decreased expression of ERMARD mRNA (PMID 31129395)
- Fulvestrant inhibits the reaction [the compound affects the expression of ESR1 protein] (PMID 25819109)
- [bisphenol A co-treated with the compound] results in increased expression of ETFBKMT mRNA (PMID 31129395)
- [bisphenol A co-treated with the compound] results in increased expression of ETFDH mRNA (PMID 31129395)
- [bisphenol A co-treated with the compound] results in decreased expression of EVA1C mRNA (PMID 31129395)
- [bisphenol A co-treated with the compound] results in increased expression of EXD2 mRNA (PMID 31129395)
- [bisphenol A co-treated with the compound] results in increased expression of EXO1 mRNA (PMID 31129395)
- [bisphenol A co-treated with the compound] results in increased expression of EXOSC3 mRNA (PMID 31129395)
- [bisphenol A co-treated with the compound] results in increased expression of FAM117A mRNA (PMID 31129395)
- [bisphenol A co-treated with the compound] results in decreased expression of FAM131B mRNA (PMID 31129395)
- [bisphenol A co-treated with the compound] results in decreased expression of FAM209 mRNA (PMID 31129395)
- [bisphenol A co-treated with the compound] results in increased expression of FAM227A mRNA (PMID 31129395)
- [bisphenol A co-treated with the compound] results in increased expression of FAM76B mRNA (PMID 31129395)
- [bisphenol A co-treated with the compound] results in decreased expression of FAM98A mRNA (PMID 31129395)
- [bisphenol A co-treated with the compound] results in increased expression of FAT4 mRNA (PMID 31129395)
- [bisphenol A co-treated with the compound] results in increased expression of FBXL4 mRNA (PMID 31129395)
- [bisphenol A co-treated with the compound] results in increased expression of FBXW17 mRNA (PMID 31129395)
- [bisphenol A co-treated with the compound] results in decreased expression of FHIP1A mRNA (PMID 31129395)
- [bisphenol A co-treated with the compound] results in increased expression of FHOD1 mRNA (PMID 31129395)
- Fatty Acids, Omega-3 inhibits the reaction [the compound results in decreased expression of FSHB protein] (PMID 32783468)
- the compound inhibits the reaction [Estrogens deficiency results in increased secretion of FSHB protein] (PMID 28161095)
- [bisphenol A co-treated with the compound] results in increased expression of FSHR protein (PMID 31129395)
- [bisphenol A co-treated with the compound] results in increased expression of G6PC1 mRNA (PMID 31129395)
- [bisphenol A co-treated with the compound] results in increased expression of GAD2 mRNA (PMID 31129395)
- [bisphenol A co-treated with the compound] results in decreased expression of GAL3ST3 mRNA (PMID 31129395)
- [bisphenol A co-treated with the compound] results in increased expression of GALK2 mRNA (PMID 31129395)
- [bisphenol A co-treated with the compound] results in increased expression of GAR1 mRNA (PMID 31129395)
- [bisphenol A co-treated with the compound] results in increased expression of GATA4 protein (PMID 31129395)
- [bisphenol A co-treated with the compound] results in decreased expression of GATA5 mRNA (PMID 31129395)
- [bisphenol A co-treated with the compound] results in increased expression of GCC2 mRNA (PMID 31129395)
- [bisphenol A co-treated with the compound] results in increased expression of GET3 mRNA (PMID 31129395)
- Phycocyanin inhibits the reaction [the compound results in increased expression of GFAP protein] (PMID 26079211)
- [bisphenol A co-treated with the compound] results in decreased expression of GGACT mRNA (PMID 31129395)
- [bisphenol A co-treated with the compound] results in increased expression of GIN1 mRNA (PMID 31129395)
- [bisphenol A co-treated with the compound] results in decreased expression of GLRA3 mRNA (PMID 31129395)
- the compound inhibits the reaction [Estrogens deficiency results in increased expression of GNRH1 mRNA] (PMID 28161095)
- the compound inhibits the reaction [GNRH1 protein results in increased secretion of LHB protein] (PMID 28161095)
- [bisphenol A co-treated with the compound] results in increased expression of GON7 mRNA (PMID 31129395)
- [bisphenol A co-treated with the compound] results in increased expression of GPR155 mRNA (PMID 31129395)
- [bisphenol A co-treated with the compound] results in increased expression of GPR158 mRNA (PMID 31129395)
- [bisphenol A co-treated with the compound] results in increased expression of GRB14 mRNA (PMID 31129395)
- [bisphenol A co-treated with the compound] results in decreased expression of GRXCR2 mRNA (PMID 31129395)
- Acetylcysteine inhibits the reaction [the compound results in increased expression of GSR protein] (PMID 26079211)
- Phycocyanin inhibits the reaction [the compound results in increased expression of GSR protein] (PMID 26079211)
- [bisphenol A co-treated with the compound] results in increased expression of GSTO1 mRNA (PMID 31129395)
- [bisphenol A co-treated with the compound] results in decreased expression of GTPBP6 mRNA (PMID 31129395)
- [bisphenol A co-treated with the compound] results in decreased expression of GUCY2D mRNA (PMID 31129395)
- Acetylcysteine inhibits the reaction [the compound results in increased expression of H2AX protein modified form] (PMID 26079211)
- Phycocyanin inhibits the reaction [the compound results in increased expression of H2AX protein modified form] (PMID 26079211)
- [bisphenol A co-treated with the compound] results in increased expression of HDHD5 mRNA (PMID 31129395)
- [bisphenol A co-treated with the compound] results in decreased expression of HJURP mRNA (PMID 31129395)
- [bisphenol A co-treated with the compound] results in decreased expression of HMGA1 mRNA (PMID 31129395)
- [bisphenol A co-treated with the compound] results in increased expression of HMGCS2 mRNA (PMID 31129395)
- [bisphenol A co-treated with the compound] results in increased expression of HMMR mRNA (PMID 31129395)
- [bisphenol A co-treated with the compound] results in increased expression of HNRNPF mRNA (PMID 31129395)
- [bisphenol A co-treated with the compound] results in decreased expression of HOXA2 mRNA (PMID 31129395)
- [bisphenol A co-treated with the compound] results in decreased expression of HROB mRNA (PMID 31129395)
- [bisphenol A co-treated with the compound] results in decreased expression of HSD17B3 mRNA (PMID 31129395)
- [bisphenol A co-treated with the compound] results in decreased expression of HSPA1A mRNA (PMID 31129395)
- [bisphenol A co-treated with the compound] results in increased expression of IER3IP1 mRNA (PMID 31129395)
- [bisphenol A co-treated with the compound] results in increased expression of IGKVL15 mRNA (PMID 31129395)
- [bisphenol A co-treated with the compound] results in increased expression of IGSF11 mRNA (PMID 31129395)
- 1,2-bis(2-aminophenoxy)ethane N,N,N',N'-tetraacetic acid acetoxymethyl ester inhibits the reaction [the compound promotes the reaction [Glucose results in increased secretion of INS1 protein]] (PMID 28180948)
- Acetylcysteine inhibits the reaction [the compound promotes the reaction [Glucose results in increased secretion of INS1 protein]] (PMID 28180948)
- Fulvestrant inhibits the reaction [the compound promotes the reaction [Glucose results in increased secretion of INS1 protein]] (PMID 28180948)
- Ro 32-0432 inhibits the reaction [the compound promotes the reaction [Glucose results in increased secretion of INS1 protein]] (PMID 28180948)
- the compound promotes the reaction [Glucose results in increased secretion of INS1 protein] (PMID 28180948)
- [bisphenol A co-treated with the compound] results in decreased expression of IRF5 mRNA (PMID 31129395)
- [bisphenol A co-treated with the compound] results in increased expression of ISOC1 mRNA (PMID 31129395)
- [bisphenol A co-treated with the compound] results in decreased expression of ISOC2B mRNA (PMID 31129395)
- [Phycocyanin co-treated with the compound] results in increased expression of ITGAM protein (PMID 26079211)
- [bisphenol A co-treated with the compound] results in increased expression of ITSN2 mRNA (PMID 31129395)
- [bisphenol A co-treated with the compound] results in decreased expression of JHY mRNA (PMID 31129395)
- [bisphenol A co-treated with the compound] results in decreased expression of KCTD8 mRNA (PMID 31129395)
- [bisphenol A co-treated with the compound] results in decreased expression of KIF2A mRNA (PMID 31129395)
- [bisphenol A co-treated with the compound] results in increased expression of KIF3B mRNA (PMID 31129395)
- the compound inhibits the reaction [KISS1 protein results in increased secretion of LHB protein] (PMID 28161095)
- [bisphenol A co-treated with the compound] results in increased secretion of LHB protein (PMID 31129395)
- Fatty Acids, Omega-3 inhibits the reaction [the compound results in decreased expression of LHB protein] (PMID 32783468)
- the compound inhibits the reaction [Estrogens deficiency results in increased secretion of LHB protein] (PMID 28161095)
- [bisphenol A co-treated with the compound] results in decreased expression of LONP1 mRNA (PMID 31129395)
- [bisphenol A co-treated with the compound] results in increased expression of LRCH2 mRNA (PMID 31129395)
- [bisphenol A co-treated with the compound] results in increased expression of LRP11 mRNA (PMID 31129395)
- [bisphenol A co-treated with the compound] results in increased expression of LRRC69 mRNA (PMID 31129395)
- [bisphenol A co-treated with the compound] results in increased expression of LRRD1 mRNA (PMID 31129395)

Compound: tributyltin (MeSH C011559)
